Study on the Drying Technology of Tomato Pulp with Phytoene, Phytofluene and Lycopene Retention as Inspection Indexes
Study on the Drying Technology of Tomato Pulp with Phytoene, Phytofluene and Lycopene Retention as Inspection Indexes. Liying Li, et al. Foods. 2022 Nov;11(21):3333. PMC9655361, AF1

The biosynthetic pathway of carotenoids in plants.
